Cu (cpd28735) in ModelSEED biochemistry

formula Cu, charge 0, mass 63.546

Synonyms: copper

Formed in:
- Cu [outside] <=> Cu [inside] (rxn29531)
- H+ [outside] + Cu [outside] <=> H+ [inside] + Cu [inside] (rxn29848)